Reaction: D-glucitol:NAD+ 2-oxidoreductase
KEGG reaction R00875

Equation
D-Sorbitol + NAD+ <=> D-Fructose + NADH + H+

Compounds
- NAD+ (C00003, C21H28N7O14P2)
- NADH (C00004, C21H29N7O14P2)
- H+ (C00080, H)
- D-Fructose (C00095, C6H12O6)
- D-Sorbitol (C00794, C6H14O6)

Substrate-product pairs
- NAD+ / NADH (RC00001)
- D-Fructose / D-Sorbitol (RC00085)

Pathways
- Fructose and mannose metabolism (map00051)
- Metabolic pathways (map01100)

Enzymes
- L-iditol 2-dehydrogenase (EC 1.1.1.14)
- D-iditol 2-dehydrogenase (EC 1.1.1.15)
- (EC 1.1.1.-)

Orthologs
- L-iditol 2-dehydrogenase (SORD, gutB, K00008): human SORD; budding yeast SOR2, SOR1; Arabidopsis AT5G51970; E. coli ydjJ
- galactitol 2-dehydrogenase / sorbitol dehydrogenase (gdh, sorbD, K21620)

Cross-references
- RHEA: 33034
